Glycogen biosynthesis in Pseudomonas aeruginosa (strain ATCC 15692 / DSM 22644 / CIP 104116 / JCM 14847 / LMG 12228 / 1C / PRS 101 / PAO1)

Class: Glycan biosynthesis

Member: Glycogen synthase, gene glgA (PA2165), UniProt Q9I1V0, EC 2.4.1.21
  [(1->4)-alpha-D-glucosyl](n) + ADP-alpha-D-glucose = [(1->4)-alpha-D-glucosyl](n+1) + ADP + H(+) [RHEA:18189]
  Evidence for the pathway: by sequence model
Member: 1,4-alpha-glucan branching enzyme GlgB, gene glgB (PA2153), UniProt Q9I1W2, EC 2.4.1.18
  Transfers a segment of a (1->4)-alpha-D-glucan chain to a primary hydroxy group in a similar glucan chain.
  Function: Catalyzes the formation of the alpha-1,6-glucosidic linkages in glycogen by scission of a 1,4-alpha-linked oligosaccharide from growing alpha-1,4-glucan chains and the subsequent attachment of the oligosaccharide to the alpha-1,6 position.
  Evidence for the pathway: by sequence model
